N-acetylneuraminate degradation in Escherichia coli O45:K1 (strain S88 / ExPEC)

Class: Amino-sugar metabolism

Sub-pathway: D-fructose 6-phosphate from N-acetylneuraminate
Step 1 of 5: N-acetylneuraminate lyase, gene nanA (ECS88_3602), UniProt B7MBY7, EC 4.1.3.3
  aceneuramate = aldehydo-N-acetyl-D-mannosamine + pyruvate [RHEA:23296]
  Location: Cytoplasm
  Evidence for the pathway: by sequence model
Step 2 of 5: N-acetylmannosamine kinase, gene nanK (ECS88_3599), UniProt B7MBY4, EC 2.7.1.60
  an N-acyl-D-mannosamine + ATP = an N-acyl-D-mannosamine 6-phosphate + ADP + H(+) [RHEA:23832]
  Evidence for the pathway: by sequence model
Step 3 of 5: N-acetylmannosamine-6-phosphate 2-epimerase, gene nanE (ECS88_3600), UniProt B7MBY5, EC 5.1.3.9
  an N-acyl-D-mannosamine 6-phosphate => an N-acyl-D-glucosamine 6-phosphate [RHEA:23932]
  aldehydo-N-acetyl-D-mannosamine 6-phosphate => N-acetyl-D-glucosamine 6-phosphate [RHEA:25257]
  Function: Epimerase involved in the degradation of sialic acid. Converts N-acetylmannosamine-6-phosphate (ManNAc-6-P) to N-acetylglucosamine-6-phosphate (GlcNAc-6-P).
  Evidence for the pathway: by sequence model
Step 5 of 5: Glucosamine-6-phosphate deaminase, gene nagB (ECS88_0703), UniProt B7MFT4, EC 3.5.99.6
  alpha-D-glucosamine 6-phosphate + H2O = beta-D-fructose 6-phosphate + NH4(+) [RHEA:12172]
  Regulation: Allosterically activated by N-acetylglucosamine 6-phosphate (GlcNAc6P).
  Function: Catalyzes the reversible isomerization-deamination of glucosamine 6-phosphate (GlcN6P) to form fructose 6-phosphate (Fru6P) and ammonium ion.
  Evidence for the pathway: by sequence model
